Type: protein
Organism: Homo sapiens

Curated causal relations that act on it:
1. CHEK1 (Serine/threonine-protein kinase Chk1) down-regulates the activity of [this protein] by phosphorylation.
  Evidence (PMID 29363506; Homo sapiens): Chk1 inhibits the transcriptional repressor function of E2F7 and [this protein] to promote cell cycle progression and prevent apoptosis. Here, we demonstrate that Chk1 phosphorylates both E2F7 and [this protein] in response to DNA damage.

Regulated entity: E2F8
Identifier: A0AVK6
Protein name: Transcription factor E2F8